6 reactions in ModelSEED biochemistry, ordered through shared intermediates.

1. acetyl-CoA:L-serine O-acetyltransferase (rxn00423): Acetyl-CoA + L-Serine <=> CoA + O-Acetyl-L-serine. EC 2.3.1.30; dG'0 -1.6 +/- 0.0 kcal/mol (openTECR)
2. O3-Acetyl-L-serine acetate-lyase (adding hydrogen sulfide) (rxn02246): H2S2O3 + O-Acetyl-L-serine <=> Acetate + H+ + S-sulfocysteine. EC 2.5.1.47, 2.5.1.48
3. glutaredoxin reductase (glutathione) (rxn20612): 2 GSH + Ox-Glutaredoxins <=> Oxidized glutathione + Red-Glutaredoxins. EC 1.8.4.2
4. unnamed reaction (rxn46956): L-Selenocysteine + Red-Glutaredoxins <=> Sulfite + L-Cysteine + Ox-Glutaredoxins
5. unnamed reaction (rxn45034): 2 GSH + Ox-Glutaredoxins <=> Red-Glutaredoxins
6. SULFOCYS-RXN.d (rxn34662): H2S2O3 + O-Acetyl-L-serine => Acetate + H+ + L-Selenocysteine. EC 2.5.1.144, 2.5.1.47

These steps belong to the MetaCyc pathway L-cysteine biosynthesis VII (from S-sulfo-L-cysteine).
Classes: L-cysteine Biosynthesis; Proteinogenic Amino Acid Biosynthesis; Amino Acid Biosynthesis